Organism: Mus musculus
Source: miRTarBase
Content: experimentally tested microRNA to target interactions; genes are those of the organism named

Weak evidence from HITS-CLIP聽, PMID 24038734 (1):
Tmem127

microRNA: hsa-miR-148b-3p
